Causal activity model. Organism: Danio rerio.

1. activity of ets1 [PMID 32628937]
   is causally upstream of or within blood vessel endothelial cell differentiation [PMID 32628937]

2. activity of etsrp [PMID 32628937]
   is causally upstream of or within blood vessel endothelial cell differentiation [PMID 32628937]

3. activity of ets1 [PMID 32628937]
   is causally upstream of or within regulation of endothelial cell apoptotic process [PMID 32628937]

4. activity of etsrp [PMID 32628937]
   is causally upstream of or within regulation of endothelial cell apoptotic process [PMID 32628937]
Other statements:
- ets1
- etsrp
- molecular_function
- regulation of endothelial cell apoptotic process

Gene products: ets1, etsrp

Model: Regulation of endothelial cell apoptotic process enabled by ets1 and etsrp Drer